delta-guaiene synthase
Rhea reaction RHEA:31831

Enzyme classification: EC 4.2.3.93, delta-guaiene synthase
Equation: (2E,6E)-farnesyl diphosphate = delta-guaiene + diphosphate
Left side:
- (2E,6E)-farnesyl diphosphate [2-trans,6-trans-farnesyl diphosphate(3−)]: CHEBI:175763; formula C15H25O7P2, charge -3; SMILES CC(C)=CCC/C(C)=C/CC/C(C)=C/COP(=O)([O-])OP(=O)([O-])[O-]
Right side:
- delta-guaiene [δ-guaiene]: CHEBI:63447; formula C15H24, charge 0; SMILES C=C(C)[C@@H]1CCC(C)=C2CC[C@H](C)[C@@H]2C1
- diphosphate [diphosphate(3−)]: CHEBI:33019; formula HO7P2, charge -3; SMILES O=P([O-])([O-])OP(=O)([O-])O
Reaction SMILES (left to right): CC(C)=CCC/C(C)=C/CC/C(C)=C/COP(=O)([O-])OP(=O)([O-])[O-]>>[H][C@@]12C[C@H](C(=C)C)CCC(C)=C1CC[C@@H]2C.O=P([O-])([O-])OP(=O)([O-])O
Status: approved, chemically balanced.
Cross-references: MetaCyc RXN-12822; KEGG R09893

Enzymes curated in Swiss-Prot (4 proteins, 2 organisms):
- Aquilaria crassna (Eagle wood): C2, Delta-guaiene synthase 1 (D0VMR6; experimental; PMID:20959422); C3, Delta-guaiene synthase 2 (D0VMR7; experimental; PMID:20959422); C4, Delta-guaiene synthase 3 (D0VMR8; experimental; PMID:20959422)
- Pogostemon cablin (Patchouli) (Mentha cablin): Patchoulol synthase (Q49SP3; experimental; PMID:16970904, PMID:20148554)

Literature: PMID:20959422, PMID:16970904
